# hsa-miR-33b-3p

Organism: Homo sapiens
Source: DIANA-TarBase

Experimentally supported targets (70):
DENND6A, GJD2, TNRC6B, NSMF, SHOC2, PTAR1, RTN4, CSF3, CTDSP2, DDX6, ARCN1, CDKN1B, CSRNP1, SLC17A5, EGLN1, YWHAH, KIF20A, KAT7, PFKFB4, TRIM22, LIN54, AFF1, PDS5A, IPO7, GIGYF1,
TCOF1, FAU, ECPAS, UBR5, PLXNA1, TNRC6A, ATG3, RANGAP1, WNT10A, ZYG11B, ERRFI1, NUMA1, CLOCK, ATF7, LMLN, CDC23, ATP5MJ, MAP4, BTG2, DROSHA, GREM1, DCAF13, ABCC8, ATG4B, ZNF445,
PRDM2, AARS2, SFT2D2, MAPK6, PAFAH1B2, TTF1, MMD, IRF1, VPS26C, ATP2A2, IPO13, ARID4B, MED13L, FBXO21, MCL1, IL21R, PALM2AKAP2, CASC3, ROCK2, WDR26
